Crosstalk between brassinosteroids (BR), abscisic acid (ABA) and salicylic acid (SA) in terms of their roles in flower development
“Bud to bloom”—hormonal coordination in floral initiation. R. Baral, et al. Plant Biol (Stuttg). 2025 Aug 25;27(7). PMC12631531, F3

Crosstalk between brassinosteroids (BR), abscisic acid (ABA) and salicylic acid (SA) in terms of their roles in flower development. The BR signalling component BRI1‐EMS‐SUPPRESSOR1 (BES1) is inactivated by negative regulator of BR signalling; BRASSINOSTEROID‐INSENSITIVE2 (BIN2). BRASSINAZOLE RESISTANT1 (BZR1), a BR signalling component directly supresses the CUP‐SHAPED COTYLEDON (CUC) family of organ boundary identity genes and maintains SAM. BES1 promotes flowering through repression of floral repressor FLC. Furthermore, BES1 mediates modulation of key genes for anther and pollen development, such as SPOROCYTELESS/NOZZLE (SPL/NZZ), DEFECTIVE IN TAPETAL DEVELOPMENT AND FUNCTION1 (TDF1) and ABORTED MICROSPORE (AMS). Additionally, antagonistic crosstalk between ABA and BR is suggested to be mediated through BES1‐dependent suppression of negative regulator of flowering; ABA INSENSENTIVE3 (ABI3) to promote early flowering. ABA stimulated TFs ABI4 and ABI5 activates FLC to repress flowering, in contrast ABA‐responsive element (ABRE)‐binding factors (ABF3 and ABF4) promote flowering in response to drought escape. SA promotes flowering through repression of FLC in autonomous‐ and photoperiod‐ (SD) dependent flowering pathway. Furthermore, SA activates FT through GIGANTEA (GI)‐dependent photoperiod under LD conditions. Additionally, type II SA regulator HOPW1‐1‐INTERACTING3 (WIN3) and a bonafide SA receptor NONEXPRESSER OF PATHOGENESIS‐RELATED (NPR) negatively influence floral transition through the modulation of FLC. Activation is indicated with a ‘sharp arrow’ (→), while inhibition indicated with a ‘blunt arrow’ (┴). Broken lines indicate indirect manipulation of a process or unknown mechanism. Images were created with BioRender.com

Automatic matches of the figure's words to Homo sapiens gene names (unchecked): BIN2, NPR1
